L-threonine biosynthesis in Methanococcus maripaludis (strain C6 / ATCC BAA-1332)

Class: Amino-acid biosynthesis

Sub-pathway: L-threonine from L-aspartate
Step 4 of 5: Homoserine kinase, gene thrB (MmarC6_0658), UniProt A9A802, EC 2.7.1.39
  L-homoserine + ATP = O-phospho-L-homoserine + ADP + H(+) [RHEA:13985]
  Location: Cytoplasm
  Evidence for the pathway: by sequence model
